Lysergic Acid Diethylamide
Rattus norvegicus, Comparative Toxicogenomics Database, MeSH D008238

Lysergic Acid Diethylamide results in increased expression of mRNA:
- Fos (PMID 10521585)
